Pathway figure: Summary of possible IL-24-induced effects
Paper: IL-24: a classic cytokine and/or a potential cure for cancer?. S Kreis, et al. J Cell Mol Med. 2008 Dec;12(6a):2505-2510. PMC4514127, F1
Text mining of the figure suggests these Homo sapiens genes: EPHA3, SLCO6A1, GSTK1, GSTA1, GSTA2, GSTA3, GSTA4, GSTA5, GSTM1, GSTM2, GSTM3, GSTM4, GSTM5, GSTO1, GSTO2, GSTP1, GSTT1, GSTT2, GSTZ1, GSTT2B, IL24, JAK1, JAK2, JAK3, TYK2, CREB3L4, IL20RA, SEMA6A, IL20RB, RPL24, IGKV1D-8, IL22RA1, SOAT1, STAT1, STAT2, STAT3, STAT4, STAT6, STAT5A, STAT5B

Caption: Summary of possible IL-24-induced effects. The figure depicts schematically our view of the effects that different sources and delivery modes of IL-24 can have on receptor-positive or -negative cells. The left side of the scheme shows receptor-mediated activation of the Jak/STAT pathway and subsequent regulation of STAT target genes on receptor-positive (IL-20R1/IL-20R2 and/or IL-22R/IL-20R2) cells by different forms of IL-24: 1. human IL-24: human endogenous IL-24, 2. Hek-IL-24: human IL-24 expressed from Hek cells, 3. mouse IL-24: commercially available human IL-24 expressed from mouse cells. On the right- hand side receptor-independent effects are shown: 4. GST-IL-24: recombinant fusion protein expressed from bacteria, 5. plasmid IL-24: plasmid-encoded IL-24, over-expressed following nucleofection, 6. Ad-IL-24: IL-24, with or without signal peptide, transduced by modified adenoviruses. Only IL-24 in combination with an adenoviral expression backbone may kill target melanoma or other cancer cells while intracellular overexpression of IL-24 or any other kind of IL-24 on its own does not lead to increased cell death. In this context, we have recently shown the lack of apoptosis-inducing effects of different forms of IL-24 (light blue box, no. 2–5) on melanoma cells.
